Curated chemical-gene interactions, Comparative Toxicogenomics Database
Organism: Cricetulus griseus

The compound results in increased mutagenesis of gene:
- HPRT1 (PMID 4069149)

Compound: acetohydroxamic acid (MeSH C006358)
